MNXR118821: xylose dehydrogenase

Reaction: NAD(P) + D-xylose = NAD(P)H + D-xylono-1,5-lactone
Not balanced or not checked.
Compounds:
- NAD(P) (MNXM137; metacycM:NAD-P-OR-NOP), C21H25N7O14P2*, charge -1, SMILES [*]O[C@@H]1[C@H](O)[C@@H](COP(=O)([O-])OP(=O)([O-])OC[C@H]2O[C@@H]([N+]3=CC=CC(C(N)=O)=C3)[C@H](O)[C@@H]2O)O[C@H]1N1C=NC2=C(N)N=CN=C21
- D-xylose (MNXM169454; chebi:53455), C5H10O5, charge 0, SMILES OC1OC[C@@H](O)[C@H](O)[C@H]1O
- NAD(P)H (MNXM162231; metacycM:NADH-P-OR-NOP), C21H26N7O14P2*, charge -2, SMILES [*]O[C@@H]1[C@H](O)[C@@H](COP(=O)([O-])OP(=O)([O-])OC[C@H]2O[C@@H](N3C=CCC(C(N)=O)=C3)[C@H](O)[C@@H]2O)O[C@H]1N1C=NC2=C1N=CN=C2N
- D-xylono-1,5-lactone (MNXM1737; chebi:15867), C5H8O5, charge 0, SMILES O=C1OC[C@@H](O)[C@H](O)[C@H]1O
EC numbers: 1.1.1.359 (aldose 1-dehydrogenase [NAD(P)(+)])

The same reaction in each source database:
- MetaCyc RXN-14641 (xylose dehydrogenase): D-xylopyranose + NAD(P)+ => D-xylono-1,5-lactone + NAD(P)H + H+
- ModelSEED rxn43824 (xylose dehydrogenase): Xylose + NAD-P-OR-NOP = H+ + D-Xylonolactone + NADH-P-OR-NOP
